Organism: Mus musculus
Source: PhosphoSitePlus regulatory sites

Modified sites with a known effect (1):
- S902 phosphorylation: ERLVRSRsSDIVSSV | process: endocytosis, inhibited | note: phosphorylation of this site reduces endocytosis of LDL | PMID 30772465

Protein: Gapvd1 (GTPase activating protein and VPS9 domains 1)
Protein type: GAP; GAP, Ras; GEF; GEF, Rab; Vesicle
UniProt: Q6PAR5
